Hernandez_TcellCheckPoints_13april2020 (SBML model, repository soli/trap-spaces-as-siphons) (part 3 of 3)

Nodes starting with "i_" are input nodes and serve to compute stable states. Nodes starting with "f_" are fixed values and should be reduced as they are not important in a first time for the stable states computation.
########## Quality check:
- If there is no input except LCK, it auto-phosphorylates uniquely on Y394: pY394LCK becomes active.
- LCK phosphorylated on any site is stable, even if Y394 always gets auto-phosphorylated.
- If CSK is active and then turned off (LCK on, no negative effect on pY505LCK), there are two stable states where pY505LCK is on and off in the same simulation, depending on whether CSK had time or not to have an effect on pY505LCK before its de-activation.
########## Observations
- LCK/PTPN6/ERK1 feedbacks: the only way to have multistability compatible with an incoherent feedforward loop is by rendering activated PTPN6 insensitive to the consequence of LCK inactivation (add a positive feedback loop on PTPN6).
- At resting steady state, if the simulation starts with non-null Calcium_cyt, it stays because mitochondria is set to 1. Mitochondria should be depending on the cytoskeleton remodelling in one way or another to avoid that. And so should be INF2.
########## Open questions
- Merge TCRalphabeta and pTCR? This will create additional cycles (thus multistability) in the proximal signalling module with PTPN22, LCKactivity,...
- Need to read and include Davidson, D., Zhong, M. C., Pandolfi, P. P., Bolland, S., Xavier, R. J., Seed, B., Li, X., Gu, H. and Veillette, A. (2016) ‘The Csk-Associated Adaptor PAG Inhibits Effector T Cell Activation in Cooperation with Phosphatase PTPN22 and Dok Adaptors’, Cell Reports, 17(10), pp. 2776–2788. doi: 10.1016/j.celrep.2016.11.035. Especially, check when/how is PTPN22 active on relatively to LCK and LIME1.
########## LCK module
Answered questions: * Is it possible to have pS59 phosphorylation without prior pY394 ? Yes. * Does pS59 on SH2 domain of LCK disrupt binding of: - PTPN6? Yes, see PMID:12577055. - PTPN22? Unknown. - PTPRC? Unknown. * In a LCK/LIME1/CSK complex, can other phosphatases act on LCK? - CSK and LCK bind LIME1 through their SH2 domains (PMID:23931554). - PTPN22 binds CSK on its SH3 domain (PMID:23931554). So, a priori, yes? But this hypothesis conpletely dirsupts the model! - PTPN6 binds LCK on its SH2 domain (PMID:23931554) (and is disrupted by S59 phosphorylation). So, no, PTPN6 binding would be prevented by in-place LIME1 binding. - PTPRC binds the SH2 domain of LCK (PMID:23931554) (and is physically excluded from micro-clusters formed after TCR triggering (PMID:23931554)). So, no.
########## CD28 co-stimulation
If no co-stimulation, PP2A is still active because still bound to CD28. Does PP2A have an effect on ZAP70? If yes, how is it possible that NFAT (and DGKA) becomes active if the signal is stopped at ZAP70 activation step?
########## Calcium module
Following TCR engagement: - Calcium influx happens whithin seconds (PMID:23860253) - Cytoskeleton needs elevated calcium for actin rearrangements (PMID:23860253) and vice-versa.
See calcium module sub-model.
########## Apoptosis
APAF1 is an input. How do we decide when it becomes activated? Same question for BBC3.

- PTPN6: level 1 if i_CD5 = 0 and PDCD1 = 0 and BTLA = 1 and LCK_activity = 1 or i_CD5 = 0 and PDCD1 = 1 and LCK_activity = 1 or i_CD5 = 1 and LCK_activity = 1; otherwise 0
   inputs: i_CD5 (activates), PDCD1 (activates), BTLA (activates), LCK_activity (activates)
- PTPN22: level 1 if CSK = 1 and LIME1 = 0; otherwise 0
   inputs: CSK (activates), LIME1 (inhibits)
- PTPRC: level 1 if TCRalphabeta = 0; otherwise 0
   inputs: TCRalphabeta (inhibits)
- PTPN11: level 1 if CTLA4 = 0 and PDCD1 = 0 and BTLA = 1 or CTLA4 = 0 and PDCD1 = 1 or CTLA4 = 1; otherwise 0
   inputs: CTLA4 (activates), PDCD1 (activates), BTLA (activates)
- PP2A: level 1 if CD28 = 0 or CD28 = 1 and CTLA4 = 1; otherwise 0
   inputs: CD28 (inhibits), CTLA4 (activates)
- CBL: level 1 if i_CD5 = 1 and FYN = 1 and GRB2 = 1; otherwise 0
   inputs: i_CD5 (activates), FYN (activates), GRB2 (activates)
- CBLB: level 1 if CD28 = 0 or CD28 = 1 and i_CD5 = 1; otherwise 0
   inputs: CD28 (inhibits), i_CD5 (activates)
- INPP5D: otherwise 0
- FYN: level 1 if LCK_activity = 1; otherwise 0
   inputs: LCK_activity (activates)
- ZAP70: level 1 if pTCR = 1 and LCK_activity = 1 and PTPN6 = 0 and PTPN22 = 0 and PTPN11 = 0 and PP2A = 0 and CBL = 0 and INPP5D = 0; otherwise 0
   inputs: pTCR (activates), LCK_activity (activates), PTPN6 (inhibits), PTPN22 (inhibits), PTPN11 (inhibits), PP2A (inhibits), CBL (inhibits), INPP5D (inhibits)
- LAT: level 1 if f_PTPRJ = 0 and LCK_activity = 0 and PTPN11 = 0 and CBL = 0 and ZAP70 = 0 and ITK = 1 or f_PTPRJ = 0 and LCK_activity = 0 and PTPN11 = 0 and CBL = 0 and ZAP70 = 1 or f_PTPRJ = 0 and LCK_activity = 1 and PTPN11 = 0 and CBL = 0; otherwise 0
   inputs: f_PTPRJ (inhibits), LCK_activity (activates), PTPN11 (inhibits), CBL (inhibits), ZAP70 (activates), ITK (activates)
- GRB2: level 1 if CD28 = 0 and LAT = 1 or CD28 = 1; otherwise 0
   inputs: CD28 (activates), LAT (activates)
- SOS: level 1 if GRB2 = 1; otherwise 0
   inputs: GRB2 (activates)
- GAB2: level 1 if ZAP70 = 1 and GRB2 = 0 and GRAP2 = 1 or ZAP70 = 1 and GRB2 = 1; otherwise 0
   inputs: ZAP70 (activates), GRB2 (activates), GRAP2 (activates)
- GRAP2: level 1 if CD28 = 0 and LAT = 1 and GRAP2 = 1 and PLCG1_binding = 1 or CD28 = 1; otherwise 0
   inputs: CD28 (activates), LAT (activates), GRAP2 (activates), PLCG1_binding (activates)
- GRAP: level 1 if LAT = 1; otherwise 0
   inputs: LAT (activates)
- LCP2: level 1 if CD6 = 0 and ZAP70 = 1 and GRAP2 = 0 and PLCG1_binding = 1 or CD6 = 0 and ZAP70 = 1 and GRAP2 = 1 or CD6 = 1 and ZAP70 = 1; otherwise 0
   inputs: CD6 (activates), ZAP70 (activates), GRAP2 (activates), PLCG1_binding (activates)
- ITK: level 1 if CD28 = 0 and LCK_activity = 1 and LCP2 = 1 and PIP3 = 1 or CD28 = 1 and LCK_activity = 1 and PIP3 = 1; otherwise 0
   inputs: CD28 (activates), LCK_activity (activates), LCP2 (activates), PIP3 (activates)
- SHB: level 1 if LCP2 = 1; otherwise 0
   inputs: LCP2 (activates)
- TXK: level 1 if FYN = 1 and LCP2 = 1; otherwise 0
   inputs: FYN (activates), LCP2 (activates)
- MAP4K1: level 1 if LCK_activity = 0 and ZAP70 = 0 and LCP2 = 1 or LCK_activity = 0 and ZAP70 = 1 or LCK_activity = 1; otherwise 0
   inputs: LCK_activity (activates), ZAP70 (activates), LCP2 (activates)
- MAP4K3: level 1 if LCP2 = 1; otherwise 0
   inputs: LCP2 (activates)
- PLCG1_binding: level 1 if GRAP2 = 1 and LCP2 = 1; otherwise 0
   inputs: GRAP2 (activates), LCP2 (activates)
- PTEN: level 1 if FOXO1 = 1 and CREBBP = 1; otherwise 0
   inputs: FOXO1 (activates), CREBBP (activates)
- PI3K: level 1 if CD28 = 0 and CTLA4 = 0 and ICOS = 0 and CBL = 0 and CBLB = 0 and LCP2 = 1 and TXK = 1; level 2 if CD28 = 0 and CTLA4 = 0 and ICOS = 1 and CBL = 0 and CBLB = 0 and LCP2 = 1 and TXK = 1 or CD28 = 0 and CTLA4 = 1 and CBL = 0 and CBLB = 0 and LCP2 = 1 and TXK = 1 or CD28 = 1 and CBL = 0 and CBLB = 0 and LCP2 = 1 and TXK = 1; otherwise 0
   inputs: CD28 (activates), CTLA4 (activates), ICOS (activates), CBL (inhibits), CBLB (inhibits), LCP2 (activates), TXK (activates)
- PIP2: level 1 if PTEN = 0 and PI3K = 0 and PIP2 = 1 and IP3 = 0 or PTEN = 0 and PI3K = 0 and PIP2 = 1 and IP3 = 1 and DAG = 0 or PTEN = 0 and PI3K = 0 and PIP2 = 1 and IP3 = 1 and DAG = 1 and PLCG1 = 0 or PTEN = 0 and PI3K >= 1 and PIP2 = 1 and PIP3 = 0 or PTEN = 0 and PI3K >= 1 and PIP2 = 1 and PIP3 = 1 and PLCG1 = 1 or PTEN = 1 and PI3K = 0 and PIP2 = 0 and PIP3 = 1 or PTEN = 1 and PI3K = 0 and PIP2 = 1 and IP3 = 0 or PTEN = 1 and PI3K = 0 and PIP2 = 1 and IP3 = 1 and DAG = 0 or PTEN = 1 and PI3K = 0 and PIP2 = 1 and IP3 = 1 and DAG = 1 and PIP3 = 0 and PLCG1 = 0 or PTEN = 1 and PI3K = 0 and PIP2 = 1 and IP3 = 1 and DAG = 1 and PIP3 = 1 or PTEN = 1 and PI3K >= 1 and PIP2 = 0 and PIP3 = 1 or PTEN = 1 and PI3K >= 1 and PIP2 = 1; otherwise 0
   inputs: PTEN (activates), PI3K (dual effect), PIP2 (activates), IP3 (inhibits), DAG (inhibits), PIP3 (dual effect), PLCG1 (dual effect)
- IP3: level 1 if PIP2 = 0 and IP3 = 1 or PIP2 = 1 and IP3 = 0 and PLCG1 = 1 or PIP2 = 1 and IP3 = 1; otherwise 0
   inputs: PIP2 (activates), IP3 (activates), PLCG1 (activates)
- DAG: level 1 if PIP2 = 0 and DAG = 1 or PIP2 = 1 and DAG = 0 and PLCG1 = 1 or PIP2 = 1 and DAG = 1; otherwise 0
   inputs: PIP2 (activates), DAG (activates), PLCG1 (activates)
- PIP3: level 1 if INPP5D = 0 and PTEN = 0 and PI3K = 0 and PIP3 = 1 or INPP5D = 0 and PTEN = 0 and PI3K >= 1 and PIP2 = 0 and PIP3 = 1 or INPP5D = 0 and PTEN = 0 and PI3K >= 1 and PIP2 = 1 or INPP5D = 0 and PTEN = 1 and PI3K = 2 and PIP2 = 0 and PIP3 = 1 or INPP5D = 0 and PTEN = 1 and PI3K = 2 and PIP2 = 1; otherwise 0
   inputs: INPP5D (inhibits), PTEN (inhibits), PI3K (activates), PIP2 (activates), PIP3 (activates)
- PDPK1: level 1 if PIP3 = 1; otherwise 0
   inputs: PIP3 (activates)
- AKT1: level 1 if f_PRKDC = 1 and PP2A = 0 and PDPK1 = 1 and mTORC2 = 1; otherwise 0
   inputs: f_PRKDC (activates), PP2A (inhibits), PDPK1 (activates), mTORC2 (activates)
- FOXO1: level 1 if f_14_3_3 = 0 and AKT1 = 0; otherwise 0
   inputs: 14-3-3 (inhibits), AKT1 (inhibits)
- GSK3A: level 1 if AKT1 = 0; otherwise 0
   inputs: AKT1 (inhibits)
- GSK3B: level 1 if AKT1 = 0 and RPS6KA1 = 0; otherwise 0
   inputs: AKT1 (inhibits), RPS6KA1 (inhibits)
- TP53: level 1 if f_MDM2 = 0 or f_MDM2 = 1 and p38 = 1; otherwise 0
   inputs: f_MDM2 (inhibits), p38 (activates)
- CDKN1A: level 1 if AKT1 = 0 and TP53 = 1; otherwise 0
   inputs: AKT1 (inhibits), TP53 (activates)
- CDKN1B: level 1 if f_SMAD3 = 1 and AKT1 = 0 and FOXO1 = 1 and RPS6KA1 = 0; otherwise 0
   inputs: f_SMAD3 (activates), AKT1 (inhibits), FOXO1 (activates), RPS6KA1 (inhibits)
- Quiescence: level 1 if FOXO1 = 1 and CDKN1A = 0 and CDKN1B = 1 or FOXO1 = 1 and CDKN1A = 1; otherwise 0
   inputs: FOXO1 (activates), CDKN1A (activates), CDKN1B (activates)
- PCNA: level 1 if CDKN1A = 0; otherwise 0
   inputs: CDKN1A (inhibits)
- CTNNB1: level 1 if f_Axin1 = 0 and GSK3B = 0; otherwise 0
   inputs: f_Axin1 (inhibits), GSK3B (inhibits)
- CCND1: level 1 if CTNNB1 = 1; otherwise 0
   inputs: CTNNB1 (activates)
- MYC: level 1 if CTNNB1 = 1 and RPS6KA5 = 1; otherwise 0
   inputs: CTNNB1 (activates), RPS6KA5 (activates)
- Proliferation: level 1 if PCNA = 1 and CCND1 = 1 and MYC = 1 and IL2 = 1; otherwise 0
   inputs: PCNA (activates), CCND1 (activates), MYC (activates), IL2 (activates)
- PRKCQ: level 1 if LCK_activity = 1 and CBL = 0 and MAP4K3 = 1 and DAG = 1 and PDPK1 = 1; otherwise 0
   inputs: LCK_activity (activates), CBL (inhibits), MAP4K3 (activates), DAG (activates), PDPK1 (activates)
- CARD11: level 1 if CBLB = 0 and MAP4K1 = 0 and PRKCQ = 1 and FYB = 1 or CBLB = 0 and MAP4K1 = 1 and FYB = 1; otherwise 0
   inputs: CBLB (inhibits), MAP4K1 (activates), PRKCQ (activates), FYB (activates)
- BCL10: level 1 if CARD11 = 1 and CAMK2G = 1; otherwise 0
   inputs: CARD11 (activates), CAMK2G (activates)
- MALT1: level 1 if BCL10 = 1; otherwise 0
   inputs: BCL10 (activates)
- MAP3K7: level 1 if PRKCQ = 1; otherwise 0
   inputs: PRKCQ (activates)
- MAP3K3: level 1 if HRAS = 1; otherwise 0
   inputs: HRAS (activates)
- CHUK: level 1 if MAP3K7 = 0 and MAP3K3 = 1 or MAP3K7 = 1; otherwise 0
   inputs: MAP3K7 (activates), MAP3K3 (activates)
- IKBKG: level 1 if CARD11 = 1 and MALT1 = 1; otherwise 0
   inputs: CARD11 (activates), MALT1 (activates)
- IKBKB: level 1 if MAP3K7 = 0 and MAP3K3 = 1 or MAP3K7 = 1; otherwise 0
   inputs: MAP3K7 (activates), MAP3K3 (activates)
- NFKBIA: level 1 if CHUK = 0 or CHUK = 1 and IKBKG = 0 or CHUK = 1 and IKBKG = 1 and IKBKB = 0; otherwise 0
   inputs: CHUK (inhibits), IKBKG (inhibits), IKBKB (inhibits)
- NF_KB: level 1 if NFKBIA = 0; otherwise 0
   inputs: NFKBIA (inhibits)
- CREBBP: level 1 if NF_KB = 0; otherwise 0
   inputs: NF_KB (inhibits)
- FOXP3: level 1 if f_SMAD3 = 1 and FOXO1 = 1 and NF_KB = 1 and CREBBP = 1 and NFAT_nuc = 1 and CREB1 = 1; otherwise 0
   inputs: f_SMAD3 (activates), FOXO1 (activates), NF_KB (activates), CREBBP (activates), NFAT_nuc (activates), CREB1 (activates)
- CTLA4_out: level 1 if FOXP3 = 1; otherwise 0
   inputs: FOXP3 (activates)
- Treg: level 1 if FOXP3 = 1; otherwise 0
   inputs: FOXP3 (activates)
- BAD: level 1 if AKT1 = 0 and RPS6KA1 = 0; otherwise 0
   inputs: AKT1 (inhibits), RPS6KA1 (inhibits)
- BCL2L1: level 1 if f_BBC3 = 0 and NF_KB = 1 and BAD = 0; otherwise 0
   inputs: f_BBC3 (inhibits), NF_KB (activates), BAD (inhibits)
- VDAC1: level 1 if BCL2L1 = 0; otherwise 0
   inputs: BCL2L1 (inhibits)
- CYCS: level 1 if VDAC1 = 1; otherwise 0
   inputs: VDAC1 (activates)
- Caspase9: level 1 if f_APAF1 = 1 and CYCS = 1; otherwise 0
   inputs: f_APAF1 (activates), CYCS (activates)
- Survival: level 1 if BCL2L1 = 1 and Caspase9 = 0 and IL2 = 1; otherwise 0
   inputs: BCL2L1 (activates), Caspase9 (inhibits), IL2 (activates)
- Apoptosis: level 1 if TIM3 = 0 and Caspase9 = 1 or TIM3 = 1; otherwise 0
   inputs: TIM3 (activates), Caspase9 (activates)
- RPTOR: level 1 if RPS6KA1 = 0; otherwise 0
   inputs: RPS6KA1 (inhibits)
- GYS1: level 1 if GSK3A = 0 and GSK3B = 0; otherwise 0
   inputs: GSK3A (inhibits), GSK3B (inhibits)
- Glycogenesis: level 1 if f_Glucose = 1 and GYS1 = 1; otherwise 0
   inputs: f_Glucose (activates), GYS1 (activates)
- mTORC2: level 1 if f_DEPTOR = 0 and f_RICTOR = 1 and f_MLST8 = 1 and f_MTOR = 1 and RPS6KB1 = 0; otherwise 0
   inputs: f_DEPTOR (inhibits), f_RICTOR (activates), f_MLST8 (activates), f_MTOR (activates), RPS6KB1 (inhibits)
- mTORC1: level 1 if f_DEPTOR = 0 and f_MLST8 = 1 and f_MTOR = 1 and RPTOR = 1 and RHEB = 1; otherwise 0
   inputs: f_DEPTOR (inhibits), f_MLST8 (activates), f_MTOR (activates), RPTOR (activates), RHEB (activates)
- RPS6KA1: level 1 if PDPK1 = 1 and MAPK3 = 0 and MAPK1 = 1 or PDPK1 = 1 and MAPK3 = 1; otherwise 0
   inputs: PDPK1 (activates), MAPK3 (activates), MAPK1 (activates)
- RPS6KB1: level 1 if mTORC1 = 1; otherwise 0
   inputs: mTORC1 (activates)
- TSC1_TSC2: level 1 if AKT1 = 0 and RPS6KA1 = 0; otherwise 0
   inputs: AKT1 (inhibits), RPS6KA1 (inhibits)
- RHEB: level 1 if TSC1_TSC2 = 0; otherwise 0
   inputs: TSC1_TSC2 (inhibits)
- Growth: level 1 if mTORC1 = 1; otherwise 0
   inputs: mTORC1 (activates)
- Triglyceride_synthesis: level 1 if f_Glucose = 1; otherwise 0
   inputs: f_Glucose (activates)
- Protein_synthesis: level 1 if f_Glucose = 1 and RPS6KB1 = 1; otherwise 0
   inputs: f_Glucose (activates), RPS6KB1 (activates)
- NCK1: level 1 if LCP2 = 1 and VAV1 = 1; otherwise 0
   inputs: LCP2 (activates), VAV1 (activates)
- CDC42: level 1 if VAV1 = 1; otherwise 0
   inputs: VAV1 (activates)
- WAS: level 1 if PIP2 = 1 and NCK1 = 1 and CDC42 = 1; otherwise 0
   inputs: PIP2 (activates), NCK1 (activates), CDC42 (activates)
- RAC1: level 1 if VAV1 = 1; otherwise 0
   inputs: VAV1 (activates)
- WAVE_cplx: level 1 if f_NCKAP1L = 0 and f_NCKAP1 = 1 and f_BAIAP2 = 1 and f_CYFIP1 = 1 and f_BRK1 = 1 and f_WASF2 = 1 and f_ABI1 = 0 and f_ABI2 = 1 and PIP3 = 1 and RAC1 = 1 and ABL1 = 1 or f_NCKAP1L = 0 and f_NCKAP1 = 1 and f_BAIAP2 = 1 and f_CYFIP1 = 1 and f_BRK1 = 1 and f_WASF2 = 1 and f_ABI1 = 1 and PIP3 = 1 and RAC1 = 1 and ABL1 = 1 or f_NCKAP1L = 1 and f_BAIAP2 = 1 and f_CYFIP1 = 1 and f_BRK1 = 1 and f_WASF2 = 1 and f_ABI1 = 0 and f_ABI2 = 1 and PIP3 = 1 and RAC1 = 1 and ABL1 = 1 or f_NCKAP1L = 1 and f_BAIAP2 = 1 and f_CYFIP1 = 1 and f_BRK1 = 1 and f_WASF2 = 1 and f_ABI1 = 1 and PIP3 = 1 and RAC1 = 1 and ABL1 = 1; otherwise 0
   inputs: f_NCKAP1L (activates), f_NCKAP1 (activates), f_BAIAP2 (activates), f_CYFIP1 (activates), f_BRK1 (activates), f_WASF2 (activates), f_ABI1 (activates), f_ABI2 (activates), PIP3 (activates), RAC1 (activates), ABL1 (activates)
- ARP2_3: level 1 if f_ACTR2 = 1 and f_ACTR3 = 1 and WAS = 0 and WAVE_cplx = 1 or f_ACTR2 = 1 and f_ACTR3 = 1 and WAS = 1; otherwise 0
   inputs: f_ACTR2 (activates), f_ACTR3 (activates), WAS (activates), WAVE_cplx (activates)
- PAK1: level 1 if CDC42 = 0 and RAC1 = 1 or CDC42 = 1; otherwise 0
   inputs: CDC42 (activates), RAC1 (activates)
- LIMK1: level 1 if PAK1 = 0 and ROCK1 = 1 or PAK1 = 1; otherwise 0
   inputs: PAK1 (activates), ROCK1 (activates)
- CFL1: level 1 if LIMK1 = 0; otherwise 0
   inputs: LIMK1 (inhibits)
- HCLS1: level 1 if ABL1 = 1 and Actin_polymerisation = 1; otherwise 0
   inputs: ABL1 (activates), Actin_polymerisation (activates)
- VAV1: level 1 if CD6 = 0 and PTPN22 = 0 and CBL = 0 and CBLB = 0 and ZAP70 = 0 and LCP2 = 0 and ITK = 1 and PIP3 = 1 and HCLS1 = 0 and SH3BP2 = 1 or CD6 = 0 and PTPN22 = 0 and CBL = 0 and CBLB = 0 and ZAP70 = 0 and LCP2 = 0 and ITK = 1 and PIP3 = 1 and HCLS1 = 1 or CD6 = 0 and PTPN22 = 0 and CBL = 0 and CBLB = 0 and ZAP70 = 0 and LCP2 = 1 and ITK = 1 and PIP3 = 1 or CD6 = 0 and PTPN22 = 0 and CBL = 0 and CBLB = 0 and ZAP70 = 1 and LCP2 = 0 and PIP3 = 1 and HCLS1 = 0 and SH3BP2 = 1 or CD6 = 0 and PTPN22 = 0 and CBL = 0 and CBLB = 0 and ZAP70 = 1 and LCP2 = 0 and PIP3 = 1 and HCLS1 = 1 or CD6 = 0 and PTPN22 = 0 and CBL = 0 and CBLB = 0 and ZAP70 = 1 and LCP2 = 1 and PIP3 = 1 or CD6 = 1 and PTPN22 = 0 and CBL = 0 and CBLB = 0 and ZAP70 = 0 and ITK = 1 and PIP3 = 1 or CD6 = 1 and PTPN22 = 0 and CBL = 0 and CBLB = 0 and ZAP70 = 1 and PIP3 = 1; otherwise 0
   inputs: CD6 (activates), PTPN22 (inhibits), CBL (inhibits), CBLB (inhibits), ZAP70 (activates), LCP2 (activates), ITK (activates), PIP3 (activates), HCLS1 (activates), SH3BP2 (activates)
- SH3BP2: level 1 if PTPN6 = 0 and ZAP70 = 1 and LAT = 1; otherwise 0
   inputs: PTPN6 (inhibits), ZAP70 (activates), LAT (activates)
- ABL1: level 1 if f_PRDX1 = 0 and LCK_activity = 0 and FYN = 1 or f_PRDX1 = 0 and LCK_activity = 1; otherwise 0
   inputs: f_PRDX1 (inhibits), LCK_activity (activates), FYN (activates)
- Actin_polymerisation: level 1 if ARP2_3 = 1 and CFL1 = 0 or ARP2_3 = 1 and CFL1 = 1 and HCLS1 = 1; otherwise 0
   inputs: ARP2_3 (activates), CFL1 (inhibits), HCLS1 (activates)
- RHOA: level 1 if VAV1 = 1; otherwise 0
   inputs: VAV1 (activates)
- ROCK1: level 1 if RHOA = 1; otherwise 0
   inputs: RHOA (activates)
- MLCP: level 1 if ROCK1 = 0; otherwise 0
   inputs: ROCK1 (inhibits)
- Actin_contraction_migration: level 1 if Actin_polymerisation = 1 and MLCP = 0; otherwise 0
   inputs: Actin_polymerisation (activates), MLCP (inhibits)
- FYB: level 1 if LCP2 = 1; otherwise 0
   inputs: LCP2 (activates)
- Adhesion_Integrin: level 1 if FYB = 1; otherwise 0
   inputs: FYB (activates)
- IP3R1: level 1 if IP3 = 1; otherwise 0
   inputs: IP3 (activates)
- Calcium_ER: level 1 if IP3R1 = 0 and Calcium_ER = 0 and SERCA = 1 or IP3R1 = 0 and Calcium_ER = 1; otherwise 0
   inputs: IP3R1 (inhibits), Calcium_ER (activates), SERCA (activates)
- Calcium_cyt: level 1 if IP3R1 = 0 and Calcium_cyt = 1 and SERCA = 0 and ORAI1 = 0 and PMCA = 0 or IP3R1 = 1 and Calcium_cyt <= 1 and SERCA = 0 and ORAI1 = 0 and PMCA = 0 or IP3R1 = 1 and Calcium_cyt <= 1 and SERCA = 1 and ORAI1 = 0 and PMCA = 0; level 2 if IP3R1 = 0 and Calcium_cyt = 0 and SERCA = 0 and ORAI1 = 1 or IP3R1 = 0 and Calcium_cyt = 0 and SERCA = 1 and ORAI1 = 1 and PMCA = 0 or IP3R1 = 0 and Calcium_cyt = 1 and SERCA = 0 and ORAI1 = 1 or IP3R1 = 0 and Calcium_cyt = 1 and SERCA = 1 and ORAI1 = 1 and PMCA = 0 or IP3R1 = 0 and Calcium_cyt = 2 and SERCA = 0 and ORAI1 = 0 and PMCA = 0 or IP3R1 = 0 and Calcium_cyt = 2 and SERCA = 0 and ORAI1 = 1 or IP3R1 = 0 and Calcium_cyt = 2 and SERCA = 1 and PMCA = 0 or IP3R1 = 1 and Calcium_cyt <= 1 and SERCA = 0 and ORAI1 = 1 or IP3R1 = 1 and Calcium_cyt <= 1 and SERCA = 1 and ORAI1 = 1 and PMCA = 0 or IP3R1 = 1 and Calcium_cyt = 2 and SERCA = 0 and ORAI1 = 0 and PMCA = 0 or IP3R1 = 1 and Calcium_cyt = 2 and SERCA = 0 and ORAI1 = 1 or IP3R1 = 1 and Calcium_cyt = 2 and SERCA = 1 and PMCA = 0; otherwise 0
   inputs: IP3R1 (activates), Calcium_cyt (activates), SERCA (inhibits), ORAI1 (activates), PMCA (inhibits)
- SERCA: level 1 if Calcium_ER = 0 and Calcium_cyt >= 1; otherwise 0
   inputs: Calcium_ER (inhibits), Calcium_cyt (activates)
- STIM1: level 1 if Calcium_ER = 0; otherwise 0
   inputs: Calcium_ER (inhibits)
- ORAI1: level 1 if f_CRACR2A = 1 and f_ROS = 0 and WAVE_cplx = 1 and Calcium_cyt <= 1 and STIM1 = 1 or f_CRACR2A = 1 and f_ROS = 0 and WAVE_cplx = 1 and Calcium_cyt = 2 and STIM1 = 1 and Mitochondria = 1; otherwise 0
   inputs: f_CRACR2A (activates), f_ROS (inhibits), WAVE_cplx (activates), Calcium_cyt (inhibits), STIM1 (activates), Mitochondria (activates)
- PMCA: level 1 if Calcium_cyt >= 1 and Mitochondria = 0; otherwise 0
   inputs: Calcium_cyt (activates), Mitochondria (inhibits)
- Mitochondria: level 1 if ZAP70 = 1 and Calcium_cyt >= 1; otherwise 0
   inputs: ZAP70 (activates), Calcium_cyt (activates)
- Calmodulin: level 1 if Calcium_cyt = 2; otherwise 0
   inputs: Calcium_cyt (activates)
- Calcineurin: level 1 if f_RCAN1 = 0 and f_CABIN1 = 0 and Calmodulin = 1; otherwise 0
   inputs: f_RCAN1 (inhibits), f_CABIN1 (inhibits), Calmodulin (activates)
- CAMK4: level 1 if Calmodulin = 1; otherwise 0
   inputs: Calmodulin (activates)
- CAMK2G: level 1 if Calmodulin = 0 and CAMK2G = 1 or Calmodulin = 1; otherwise 0
   inputs: Calmodulin (activates), CAMK2G (activates)
- NFAT_nuc: level 1 if GSK3B = 0 and Calcineurin = 1; otherwise 0
   inputs: GSK3B (inhibits), Calcineurin (activates)
- PDCD1_out: level 1 if NFAT_nuc = 1; otherwise 0
   inputs: NFAT_nuc (activates)
- DGKA: level 1 if FOXO1 = 1 and NFAT_nuc = 1; otherwise 0
   inputs: FOXO1 (activates), NFAT_nuc (activates)
- Anergy: level 1 if NFAT_nuc = 1 and DGKA = 1 and FOS = 0 and JUN = 0; otherwise 0
   inputs: NFAT_nuc (activates), DGKA (activates), FOS (inhibits), JUN (inhibits)
- RASGRP1: level 1 if DAG = 1 and Calcium_cyt >= 1; otherwise 0
   inputs: DAG (activates), Calcium_cyt (activates)
- HRAS: level 1 if SOS = 1 and RASGRP1 = 1; otherwise 0
   inputs: SOS (activates), RASGRP1 (activates)
- RAF1: level 1 if CTLA4 = 0 and HRAS = 1; otherwise 0
   inputs: CTLA4 (inhibits), HRAS (activates)
- MAP2K1: level 1 if RAF1 = 1; otherwise 0
   inputs: RAF1 (activates)
- MAPK3: level 1 if f_DUSP4 = 0 and DUSP5 = 0 and f_DUSP6 = 0 and f_DUSP22 = 0 and MAP2K1 = 1 and DUSP1 = 0; otherwise 0
   inputs: f_DUSP4 (inhibits), DUSP5 (inhibits), f_DUSP6 (inhibits), f_DUSP22 (inhibits), MAP2K1 (activates), DUSP1 (inhibits)
- MAPK1: level 1 if f_DUSP4 = 0 and DUSP5 = 0 and f_DUSP6 = 0 and f_DUSP22 = 0 and MAP2K1 = 1 and DUSP1 = 0; otherwise 0
   inputs: f_DUSP4 (inhibits), DUSP5 (inhibits), f_DUSP6 (inhibits), f_DUSP22 (inhibits), MAP2K1 (activates), DUSP1 (inhibits)
- ELK1: level 1 if MAPK3 = 0 and MAPK1 = 0 and JNK = 0 and p38 = 1 or MAPK3 = 0 and MAPK1 = 0 and JNK = 1 or MAPK3 = 0 and MAPK1 = 1 or MAPK3 = 1; otherwise 0
   inputs: MAPK3 (activates), MAPK1 (activates), JNK (activates), p38 (activates)
- FOS: level 1 if ELK1 = 1 and CREB1 = 1; otherwise 0
   inputs: ELK1 (activates), CREB1 (activates)
- MAP3K1: level 1 if MAP4K1 = 0 and CDC42 = 0 and RAC1 = 1 and HRAS = 1 or MAP4K1 = 0 and CDC42 = 1 and HRAS = 1 or MAP4K1 = 1 and HRAS = 1; otherwise 0
   inputs: MAP4K1 (activates), CDC42 (activates), RAC1 (activates), HRAS (activates)
- MAP3K11: level 1 if MAP4K1 = 1; otherwise 0
   inputs: MAP4K1 (activates)
- MAP2K4: level 1 if MAP3K7 = 0 and MAP3K3 = 0 and PAK1 = 1 and MAP3K1 = 1 or MAP3K7 = 0 and MAP3K3 = 1 and PAK1 = 1 or MAP3K7 = 1 and PAK1 = 1; otherwise 0
   inputs: MAP3K7 (activates), MAP3K3 (activates), PAK1 (activates), MAP3K1 (activates)
- MAP2K7: level 1 if MAP3K7 = 0 and MAP3K3 = 0 and PAK1 = 1 and MAP3K1 = 1 or MAP3K7 = 0 and MAP3K3 = 1 and PAK1 = 1 or MAP3K7 = 1 and PAK1 = 1; otherwise 0
   inputs: MAP3K7 (activates), MAP3K3 (activates), PAK1 (activates), MAP3K1 (activates)
- JNK: level 1 if f_DUSP2 = 0 and MAP2K4 = 0 and MAP2K7 = 1 and DUSP1 = 0 or f_DUSP2 = 0 and MAP2K4 = 1 and DUSP1 = 0; otherwise 0
   inputs: f_DUSP2 (inhibits), MAP2K4 (activates), MAP2K7 (activates), DUSP1 (inhibits)
- JUN: level 1 if GSK3B = 0 and JNK = 1; otherwise 0
   inputs: GSK3B (inhibits), JNK (activates)
- GADD45A: level 1 if TP53 = 1; otherwise 0
   inputs: TP53 (activates)
- ATF2: level 1 if JNK = 1 and p38 = 1; otherwise 0
   inputs: JNK (activates), p38 (activates)
- p38: level 1 if MAP2K6 = 0 and f_DUSP10 = 0 and ZAP70 = 1 and GADD45A = 0 and DUSP1 = 0 or MAP2K6 = 1 and f_DUSP10 = 0 and DUSP1 = 0; otherwise 0
   inputs: MAP2K6 (activates), f_DUSP10 (inhibits), ZAP70 (activates), GADD45A (inhibits), DUSP1 (inhibits)
- RPS6KA4: level 1 if MAPK3 = 0 and MAPK1 = 0 and p38 = 1 or MAPK3 = 0 and MAPK1 = 1 or MAPK3 = 1; otherwise 0
   inputs: MAPK3 (activates), MAPK1 (activates), p38 (activates)
- RPS6KA5: level 1 if MAPK3 = 0 and MAPK1 = 0 and p38 = 1 or MAPK3 = 0 and MAPK1 = 1 or MAPK3 = 1; otherwise 0
   inputs: MAPK3 (activates), MAPK1 (activates), p38 (activates)
- CREB1: level 1 if PKA = 0 and PRKCQ = 1 and CAMK4 = 1 and RPS6KA4 = 0 and RPS6KA5 = 1 or PKA = 0 and PRKCQ = 1 and CAMK4 = 1 and RPS6KA4 = 1 or PKA = 1; otherwise 0
   inputs: PKA (activates), PRKCQ (activates), CAMK4 (activates), RPS6KA4 (activates), RPS6KA5 (activates)
- DUSP1: level 1 if CREBBP = 1 and CREB1 = 1; otherwise 0
   inputs: CREBBP (activates), CREB1 (activates)
- IL2: level 1 if NF_KB = 1 and NFAT_nuc = 1 and FOS = 1 and JUN = 1; otherwise 0
   inputs: NF_KB (activates), NFAT_nuc (activates), FOS (activates), JUN (activates)
- Differentiation: level 1 if IL2 = 1; otherwise 0
   inputs: IL2 (activates)
- Th2: otherwise 0
- PLCG1: level 1 if CBL = 0 and CBLB = 0 and ZAP70 = 0 and ITK = 0 and TXK = 1 and PLCG1_binding = 1 or CBL = 0 and CBLB = 0 and ZAP70 = 0 and ITK = 1 and PLCG1_binding = 1 or CBL = 0 and CBLB = 0 and ZAP70 = 1 and PLCG1_binding = 1; otherwise 0
   inputs: CBL (inhibits), CBLB (inhibits), ZAP70 (activates), ITK (activates), TXK (activates), PLCG1_binding (activates)